MNXR197101: reaction in the MetaNetX namespace

Reaction: siroamide + H(+) + ADP + L-glutamate + phosphate = L-glutamine + ATP + sirohydrochlorin + H2O
Mass and charge balanced.
Compounds:
- siroamide (MNXM1371104; metacycM:CPD-7907), C42H40N5O15, charge -7, SMILES C[C@@]1(CC(N)=O)/C2=C/C3=C(CC(=O)[O-])C(CCC(=O)[O-])=C(/C=C4\N=C(/C=C5\N/C(=C\C(=N2)[C@H]1CCC(=O)[O-])[C@@](C)(CC(=O)[O-])[C@@H]5CCC(=O)[O-])C(CC(=O)[O-])=C4CCC(=O)[O-])N3
- H(+) (MNXM1; mnx:PROTON), H, charge 1, SMILES [H+]
- ADP (MNXM40333; chebi:456216), C10H12N5O10P2, charge -3, SMILES NC1=NC=NC2=C1N=CN2[C@@H]1O[C@H](COP(=O)([O-])OP(=O)([O-])[O-])[C@@H](O)[C@H]1O
- L-glutamate (MNXM741173; chebi:29985), C5H8NO4, charge -1, SMILES [NH3+][C@@H](CCC(=O)[O-])C(=O)[O-]
- phosphate (MNXM9; chebi:43474), HO4P, charge -2, SMILES [H]OP(=O)([O-])[O-]
- L-glutamine (MNXM37; chebi:58359), C5H10N2O3, charge 0, SMILES NC(=O)CC[C@H]([NH3+])C(=O)[O-]
- ATP (MNXM3; chebi:30616), C10H12N5O13P3, charge -4, SMILES NC1=NC=NC2=C1N=CN2[C@@H]1O[C@H](COP(=O)([O-])OP(=O)([O-])OP(=O)([O-])[O-])[C@@H](O)[C@H]1O
- sirohydrochlorin (MNXM740871; chebi:58351), C42H38N4O16, charge -8, SMILES C[C@@]1(CC(=O)[O-])/C2=C/C3=C(CC(=O)[O-])C(CCC(=O)[O-])=C(/C=C4\N=C(/C=C5\N/C(=C\C(=N2)[C@H]1CCC(=O)[O-])[C@@](C)(CC(=O)[O-])[C@@H]5CCC(=O)[O-])C(CC(=O)[O-])=C4CCC(=O)[O-])N3
- H2O (WATER; mnx:WATER), H2O, charge 0, SMILES [H]O[H]
EC numbers: 6.3.5.M1

The same reaction in each source database:
- MetaCyc RXN-8212: sirohydrochlorin + L-glutamine + ATP + H2O => L-glutamate + siroamide + ADP + phosphate + H+
